PAFAH1B2P2 (Homo sapiens): relations recorded in Comparative Toxicogenomics Database

PAFAH1B2P2 is affected by malathion [PMID 37047231].